Pathway: coenzyme F420 biosynthesis
Organism: Methanocaldococcus jannaschii (strain ATCC 43067 / DSM 2661 / JAL-1 / JCM 10045 / NBRC 100440) (Methanococcus jannaschii)

Class: Cofactor biosynthesis

Member: Lactaldehyde dehydrogenase, gene MJ1411, UniProt Q58806, EC 1.2.1.22
  (S)-lactaldehyde + NAD(+) + H2O = (S)-lactate + NADH + 2 H(+) [RHEA:14277] PMID:16585745
  Function: Involved in F420 biosynthesis through the oxidation of lactaldehyde to lactate. The substrate preference order is propionaldehyde > DL-lactaldehyde, DL-glyceraldehyde > crotonaldehyde > glycolaldehyde > acetaldehyde, acrolein > formaldehyde. No activity was observed towards methylglyoxal or glyceraldehyde-3-phosphate. Has a preference for NAD over NADP.
Member: 2-amino-5-formylamino-6-ribosylaminopyrimidin-4(3H)-one 5'-monophosphate deformylase, gene arfB (MJ0116), UniProt Q57580, EC 3.5.1.102
  2-amino-5-formylamino-6-(5-phospho-D-ribosylamino)pyrimidin-4(3H)-one + H2O = 2,5-diamino-6-(1-D-ribosylamino)pyrimidin-4(3H)-one 5'-phosphate + formate + H(+) [RHEA:27282] PMID:19309161
  Cofactors: Fe(2+), Zn(2+)
  Evidence for the pathway: experimental (PMID:19309161)
Member: 2-phospho-L-lactate guanylyltransferase, gene cofC (MJ0887), UniProt Q58297, EC 2.7.7.68
  (2S)-2-phospholactate + GTP + H(+) = (2S)-lactyl-2-diphospho-5'-guanosine + diphosphate [RHEA:63424] PMID:18260642, PMID:31469543
  Function: Guanylyltransferase that catalyzes the activation of (2S)-2-phospholactate (2-PL) as (2S)-lactyl-2-diphospho-5'-guanosine, via the condensation of 2-PL with GTP. It is involved in the biosynthesis of coenzyme F420, a hydride carrier cofactor (PubMed:18260642, PubMed:31469543). Is able to utilize other purine nucleotides including ATP, dGTP and ITP as cosubstrates in place of GTP but with a lower activity. Does not display lactate kinase activity (PubMed:18260642).
Member: 2-phospho-L-lactate transferase, gene cofD (MJ1256), UniProt Q58653, EC 2.7.8.28
  (2S)-lactyl-2-diphospho-5'-guanosine + 7,8-didemethyl-8-hydroxy-5-deazariboflavin = oxidized coenzyme F420-0 + GMP + H(+) [RHEA:63444] PMID:11888293
  Cofactors: Mg(2+)
  Regulation: Inhibited by EDTA in vitro.
Member: Coenzyme F420:L-glutamate ligase, gene cofE (MJ0768), UniProt Q58178, EC 6.3.2.31, 6.3.2.34
  oxidized coenzyme F420-0 + GTP + L-glutamate = oxidized coenzyme F420-1 + GDP + phosphate + H(+) [RHEA:30555] PMID:12911320
  oxidized coenzyme F420-1 + GTP + L-glutamate = oxidized coenzyme F420-2 + GDP + phosphate + H(+) [RHEA:30523] PMID:12911320
  Cofactors: Mg(2+), Mn(2+), K(+)
  Function: Catalyzes the GTP-dependent successive addition of two L-glutamates to the L-lactyl phosphodiester of 7,8-didemethyl-8-hydroxy-5-deazariboflavin (F420-0) to form coenzyme F420-0-glutamyl-glutamate (F420-2), with a gamma-linkage between the two glutamates. Cannot use F420-2 as substrate to add more glutamates. Exhibits maximum activity with GTP, compared with UTP (66%) and dGTP (25%); with ATP, only F420-1 is observed as the product; CTP and TTP support no activity.
Member: Coenzyme gamma-F420-2:alpha-L-glutamate ligase, gene cofF (MJ1001), UniProt Q58407, EC 6.3.2.32
  oxidized coenzyme F420-2 + L-glutamate + ATP = oxidized coenzyme alpha-F420-3 + ADP + phosphate + H(+) [RHEA:42332] PMID:12909715
  Cofactors: Mn(2+)
  Regulation: Inhibited by KCl.
  Function: Catalyzes the ATP-dependent addition of one alpha-linked L-glutamate molecule to coenzyme gamma-F420-2, producing alpha-F420-3, the major form of coenzyme F420 found in M.jannaschii. Thus, caps the gamma-polyglutamate tail of coenzyme F420 with a terminal alpha-linked glutamate. Prefers ATP to other purine nucleotide triphosphates; GTP gives about 25% of the activity observed with ATP. Cannot catalyze the addition of the following amino acids or analogs: D-glutamate, beta-glutamate, L-aspartate, L-glutamine, L-alpha-aminoadipate, or D,L-2-amino-4-phosphono-butyrate.
Member: L-fuculose phosphate aldolase, gene fucA (MJ1418), UniProt Q58813, EC 4.1.2.17
  L-fuculose 1-phosphate = (S)-lactaldehyde + dihydroxyacetone phosphate [RHEA:12933] PMID:16585745, PMID:17927915, PMID:22418259
  Cofactors: Zn(2+)
  Regulation: Trimethyl phosphonoacetate and DL-threose are competitive inhibitors with respect to dihydroxyacetone phosphate, and uncompetitive inhibitors with respect to DL-glyceraldehyde.
  Function: Involved in the biosynthesis of the coenzyme F420 which requires phospholactate produced via the aldol cleavage of L-fuculose 1-phosphate and the NAD(+)-dependent oxidation of (S)-lactaldehyde (PubMed:16585745). Catalyzes the reversible cleavage of L-fuculose 1-phosphate (Fuc1P) to yield dihydroxyacetone phosphate (DHAP) and S-lactaldehyde (PubMed:16585745, PubMed:17927915, PubMed:22418259, Ref.2). FucA possesses a high specificity for the dihydroxyacetone phosphate (DHAP), but accepts a great variety of different aldehydes such as DL-glyceraldehyde and glycolaldehyde (PubMed:16585745, PubMed:17927915).
  Evidence for the pathway: curator inference (PMID:16585745)
